Pathway figure: Small molecule inhibitors uncover synthetic genetic interactions of human flap endonuclease 1 (FEN1) with DNA damage response genes
Paper: Small molecule inhibitors uncover synthetic genetic interactions of human flap endonuclease 1 (FEN1) with DNA damage response genes. Thomas A. Ward, et al. PLoS One. 2017;12(6):e0179278. PMC5476263, F2
Text mining of the figure suggests these Homo sapiens genes: ATM, FEN1, ATR, FANCI, FANCD2, BLM, EXO1, FAN1, HLTF

Caption: DSBs are recognised by the MRN complex (i.) which binds to the blunt DNA ends, holding them in close proximity. The exonuclease activity of MRE11A (or EXO1 in concert with BLM) is able to resect blunt ends, creating a 3’ ssDNA overhang, which becomes coated by the single-strand binding protein RPA (ii.), signalling for cell-cycle checkpoint arrest via ATR. RPA is displaced by RAD51 (iii.) to allow for HR. Alternatively, the MRN complex can be replaced by KU78/KU80 complex (iv.), protecting DNA ends from resection and promoting NHEJ through the binding of the DNA-PK catalytic subunit (DNA-PKcs). DSBs formed as a consequence of replication fork collapse require HR for their repair. Fork stalling, following replication stress for example, activates the FA pathway in an attempt to stabilise and protect the fork (v.). The FA core complex recognises the stalled fork and ubiquitinates the FANCD2-FANCI heterodimer. Stalled forks can be further processed by structure selective endonucleases to restore the replication fork (vi.) or cleave the fork to produce a DSB (vii.). Alternatively, the post-replication machinery can bypass damaged bases at stalled forks. One such pathway leads to template switching in a HR-mediated pathway.
